Undecaprenyl-phosphate 4-deoxy-4-formamido-L-arabinose transferase (arnC, PA3553); also called Polymyxin resistance protein pmrF, Undecaprenyl-phosphate Ara4FN transferase, Ara4FN transferase

Organism: Pseudomonas aeruginosa PAO1
Location: Cell inner membrane; Multi-pass membrane protein
General function: beta-L-Ara4N-lipid A biosynthetic process
Specific function: phosphotransferase activity, for other substituted phosphate groups, transferase activity, transferring glycosyl groups

Pathways
Amino sugar and nucleotide sugar metabolism (pae00520)

Reactions
Uridine 5''-diphospho-{beta}-4-deoxy-4-formamido-L-arabinose + Di-trans,poly-cis-undecaprenyl phosphate => 4-deoxy-4-formamido-α-L-arabinopyranosyl ditrans,octacis-undecaprenyl phosphate + Uridine 5'-diphosphate

Metabolites
4-Amino-4-deoxy-alpha-L-arabinopyranosyl di-trans,octa-cis-undecaprenyl phosphate; 4-deoxy-4-formamido-α-L-arabinopyranosyl ditrans,octacis-undecaprenyl phosphate; Di-trans,poly-cis-undecaprenyl phosphate; UDP-4-Deoxy-4-formamido-beta-L-arabinose; Undecaprenyl phosphate; Undecaprenyl phosphate-4-amino-4-formyl-L-arabinose; Uridine 5''-diphospho-{beta}-4-deoxy-4-formamido-L-arabinose; Uridine 5'-diphosphate

Gene Ontology
Function: phosphotransferase activity, for other substituted phosphate groups; transferase activity, transferring glycosyl groups
Process: beta-L-Ara4N-lipid A biosynthetic process